Organism: Bacillus cereus (strain ATCC 14579 / DSM 31 / CCUG 7414 / JCM 2152 / NBRC 15305 / NCIMB 9373 / NCTC 2599 / NRRL B-3711)

Sub-pathway: S-adenosylmethioninamine from S-adenosyl-L-methionine
Step 1 of 1: S-adenosylmethionine decarboxylase proenzyme 1, gene speH1 (BC_4582), UniProt Q817G9, EC 4.1.1.50
  S-adenosyl-L-methionine + H(+) = S-adenosyl 3-(methylsulfanyl)propylamine + CO2 [RHEA:15981]
  Cofactors: pyruvate
  Evidence for the pathway: by sequence model
Step 1 of 1: S-adenosylmethionine decarboxylase proenzyme 2, gene speH2 (BC_5214), UniProt Q815E7, EC 4.1.1.50
  S-adenosyl-L-methionine + H(+) = S-adenosyl 3-(methylsulfanyl)propylamine + CO2 [RHEA:15981]
  Cofactors: pyruvate
  Evidence for the pathway: by sequence model

Pathway: S-adenosylmethioninamine biosynthesis (amine and polyamine biosynthesis) in Bacillus cereus (strain ATCC 14579 / DSM 31 / CCUG 7414 / JCM 2152 / NBRC 15305 / NCIMB 9373 / NCTC 2599 / NRRL B-3711).
